# PTPRH
Organism: Homo sapiens
Protein name: Receptor-type tyrosine-protein phosphatase H

Ligands in cell-cell communication lists:
- COPA (Coatomer subunit alpha): listed by Qiao 2014
- Glycine: listed by MetaLinksDB; metabolite binding; score 445